NFKB and Pancreatic Cancer; Chapter and Verse
NF-κB and Pancreatic Cancer; Chapter and Verse. John Silke, et al. Cancers (Basel). 2021 Sep;13(18):4510. PMC8469693, F5

NF-κB; activation and inhibition. Simplified schematic diagram of the canonical and non-canonical NF-κB and TLR/IL-1R pathways. Red arrows indicate intervention points within each pathway for NF-κB and other pathway inhibitors and red boxes list examples of drugs. Many inhibitors are broad range (both pathways), others target a precise stage of NF-κB activation and yet others target multiple stages of NF-κB or TLR/IL-1R signaling.

Candidate Homo sapiens genes, from OCR of the figure and alias matching: TLR2, TLR8, TLR9, TLR4, TLR6, TLR5, TLR7, IRAK2, IRAK1, IRAK4, TNF, REL, TRADD, TRAF2, TAB2, TAB3, RELB
